MNXR168541: 4-hydroxy-3-polyprenylbenzoate decarboxylase

Reaction: 4-hydroxy-3-(all-trans-hexaprenyl)benzoate (MNXM1371538) + H(+) (MNXM1) = 2-all-trans-hexaprenylphenol (MNXM1372285) + CO2 (MNXM13)
Mass and charge balanced.
Compounds:
- 4-hydroxy-3-(all-trans-hexaprenyl)benzoate (MNXM1371538; chebi:84492), C37H53O3, charge -1, SMILES CC(C)=CCC/C(C)=C/CC/C(C)=C/CC/C(C)=C/CC/C(C)=C/CC/C(C)=C/CC1=CC(C(=O)[O-])=CC=C1O
- H(+) (MNXM1; mnx:PROTON), H, charge 1, SMILES [H+]
- 2-all-trans-hexaprenylphenol (MNXM1372285; chebi:1110), C36H54O, charge 0, SMILES CC(C)=CCC/C(C)=C/CC/C(C)=C/CC/C(C)=C/CC/C(C)=C/CC/C(C)=C/CC1=CC=CC=C1O
- CO2 (MNXM13; chebi:16526), CO2, charge 0, SMILES O=C=O
EC numbers: 4.1.1.98 (4-hydroxy-3-polyprenylbenzoate decarboxylase)

The same reaction in each source database:
- Rhea 44568: 4-hydroxy-3-(all-trans-hexaprenyl)benzoate + H(+) = 2-all-trans-hexaprenylphenol + CO2
